Scheme showing a possible mechanism of the alleviated TLR-mediated inflammatory responses of macrophage U937 cells to the mycobacterial infection by coinfected A549 epithelial cells
Epithelial Cells Attenuate Toll-Like Receptor-Mediated Inflammatory Responses in Monocyte-Derived Macrophage-Like Cells to Mycobacterium tuberculosis by Modulating the PI3K/Akt/mTOR Signaling Pathway. Yi Yang, et al. Mediators Inflamm. 2018;2018:3685948. PMC6178170, F10

Scheme showing a possible mechanism of the alleviated TLR-mediated inflammatory responses of macrophage U937 cells to the mycobacterial infection by coinfected A549 epithelial cells. In a coinfected condition, the undefined signaling from H37Rv mycobacteria-infected epithelial cells could reduce TLR-mediated inflammation of macrophages via the PI3K/Akt/mTOR signaling axis, but not the PI3K/Akt/GSK3β pathway. Upon a coinfection of epithelial cells and macrophages to Mtb, the inflammatory responses in both host cell types were triggered in alveoli. In order to maintain the homeostasis of the alveolar microenvironment, the Mtb infection-induced epithelial cells subsequently alleviated the inflammation of the alveolar environment to secret soluble cytokines or mediators, which in turn inhibited the TLR-mediated inflammatory responses in macrophages to Mtb via the PI3K/Akt/mTOR pathway.

Text mining of the figure suggests these Homo sapiens genes: MYD88, TRAF6, MTOR, GSK3B
